Pathway figure: Role of the circadian clock in integration of abiotic stress signals
Paper: Circadian regulation of abiotic stress tolerance in plants. Jack Grundy, et al. Front Plant Sci. 2015;6:648. PMC4550785, F3
Automatic matches of the figure's words to Homo sapiens gene names (unchecked): ELF3, RBPJ, PRR7, TRNT1, C1QTNF3, SOS2, GNAT2, GNAI2, PRR9, GNAO1, GNAT3, GNAT1, GNAI3, SKP1, GNAZ, CEBPZ, GNAI1, PRR5

Caption: Role of the circadian clock in integration of abiotic stress signals. The white and shaded rectangles illustrate the day and night intervals of the circadian cycle. Oscillator components are listed within these boxes and their position in the rectangles gives an indication of the timing of their expression relative to each other and to dawn and dusk. The top part of the diagram illustrates the effects of different types of abiotic stress on expression of the clock genes. The bottom part of the diagram shows the effects of oscillator components on abiotic stress response pathways. Genes are indicated in boxes and hormones in ovals. Solid blunt and pointed arrows indicate transcriptional activation and repression, respectively. Dotted lines indicate induction of alternative splicing. Dashed lines indicate regulation of hormonal pathways. These lines have no sign because regulation of opposite sign may occur at different levels of the hormone biosynthesis and signaling pathway and the net effect of this regulation is not known.
